periplasmic protein CpxP/Spy
KEGG ortholog K06006
Symbol: cpxP, spy

Functional classification:
KEGG Orthology (KO) > Brite Hierarchies > Protein families: genetic information processing > Chaperones and folding catalysts
Chaperones and folding catalysts > Other chaperones and cochaperones > Others

Genes in model organisms:
Escherichia coli K-12 MG1655: spy, cpxP
Pseudomonas aeruginosa PAO1: PA3205

Cross-references:
COG: COG3678

References:
Danese PN and Silhavy TJ. CpxP, a stress-combative member of the Cpx regulon. J Bacteriol 180:831-9 (1998) PMID:9473036
Hagenmaier S et al. A new periplasmic protein of Escherichia coli which is synthesized in spheroplasts but not in intact cells. J Bacteriol 179:2073-6 (1997) PMID:9068658
